porphobilinogen synthase (Delta-aminolevulinic acid dehydratase, hemB, UniProt P0ACB2)

Organism: Escherichia coli K-12
Cofactors: Zinc
EC: 4.2.1.24
Copies in the complex: 8

Function
Involved in catalytic activity. Catalyzes an early step in the biosynthesis of tetrapyrroles. Binds two molecules of 5-aminolevulinate per subunit, each at a distinct site, and catalyzes their condensation to form porphobilinogen.

Reactions catalysed
8 5-Aminolevulinic acid => 4 Hydrogen Ion + 8 Water + 4 Porphobilinogen